Caption: Effects of flavonoids on impaired insulin signaling. Flavonoids induce IR and IRS phosphorylation and activate PI3K/Akt pathway and AMPK, promoting GLUT4 translocation in skeletal muscle and adipose tissues. In the liver, the PI3K/Akt pathway activated by flavonoids decreases PEPCK and G6P expression, suppressing gluconeogenesis and increasing GK and GSK expression, promoting glycogen synthesis.
Paper: Flavonoids and Insulin-Resistance: From Molecular Evidences to Clinical Trials. Benedetta Russo, et al. Int J Mol Sci. 2019 May;20(9):2061. PMC6539502, F3
Pathway figure: Flavonoids on impaired insulin signaling
